Participants:
- an octanoate ester [octanoate ester]: CHEBI:87657; formula C8H15O2R, charge 0; SMILES *OC(=O)CCCCCCC
- H2O [water]: CHEBI:15377; formula H2O, charge 0; SMILES O
- an aliphatic alcohol [aliphatic alcohol]: CHEBI:2571; formula HOR, charge 0; SMILES *O
- octanoate: CHEBI:25646; formula C8H15O2, charge -1; SMILES CCCCCCCC(=O)[O-]
- H(+) [hydron]: CHEBI:15378; formula H, charge 1; SMILES [H+]
Reaction SMILES (left to right): *OC(=O)CCCCCCC.[H]O[H]>>*O.CCCCCCCC(=O)[O-].[H+]
Status: approved, chemically balanced.

Enzymes curated in Swiss-Prot (23 proteins, 8 organisms):
- Escherichia coli (strain K12): tesA, Thioesterase 1/protease 1/lysophospholipase L1 (P0ADA1; experimental; PMID:9070299)
- Kineococcus radiotolerans (strain ATCC BAA-149 / DSM 14245 / SRS30216): cut, Cutinase (A6WFI5; experimental; PMID:34705546)
- Mycobacterium tuberculosis (strain ATCC 25618 / H37Rv): lipY, Triacylglycerol lipase (I6Y2J4; experimental; PMID:26398213); TB22.2, Esterase Rv3036c (I6YF08; experimental; PMID:25224799); lipV, Lipase LipV (L0TC47; experimental; PMID:24234750); PE16, Esterase PE16 (L7N697; experimental; PMID:23383323); lipJ, Bifunctional lipase/adenylate cyclase LipJ (O07732; experimental; PMID:33960821); Rv0518, GDSL lipase Rv0518 (O33363; experimental; PMID:31125644); lipU, Esterase LipU (O53424; experimental; PMID:28164792, PMID:28327423); lipI, Esterase LipI (P71668; experimental; PMID:27154903); lipL, Esterase/beta-lactamase LipL (P71778; experimental; PMID:26398213, PMID:26672466); lipN, Carboxylic ester hydrolase LipN (P95125; experimental; PMID:26212120); lipC, Esterase LipC (P96402; experimental; PMID:22038913); Rv1288, Esterase Rv1288 (P9WM39; experimental; PMID:30560095); cut7, Carboxylesterase Culp1 (P9WP43; physiological direction left-to-right; experimental; PMID:20103719, PMID:23843969); tesA, Thioesterase TesA (P9WQD5; experimental; PMID:30292819); PE11, Esterase PE11 (Q79FR5; experimental; PMID:26902658)
- Pseudideonella sakaiensis (Ideonella sakaiensis): ISF6_4831, Poly(ethylene terephthalate) hydrolase (A0A0K8P6T7; experimental; PMID:26965627, PMID:30502092)
- Thermobifida alba (Thermomonospora alba): est2, Cutinase est2 (F7IX06; physiological direction left-to-right; experimental; PMID:20393707, PMID:22183084)
- Thermobifida fusca (Thermomonospora fusca): cut_1, Cutinase cut1 (G8GER6; experimental; PMID:23604968); cut2, Cutinase cut2 (Q6A0I4; experimental; PMID:23604968)
- Unknown prokaryotic organism: Leaf-branch compost cutinase (G9BY57; experimental; PMID:22194294)
- Escherichia coli O6:H1 (strain CFT073 / ATCC 700928 / UPEC): tesA, Thioesterase 1/protease 1/lysophospholipase L1 (P0ADA2; by similarity)

Literature: PMID:28164792, PMID:20957207, PMID:27154903, PMID:20103719, PMID:25224799, PMID:26212120, PMID:24234750, PMID:26398213, PMID:23843969, PMID:11029590, PMID:23383323, PMID:30560095

These participants make up RHEA:47356: an octanoate ester + H2O = an aliphatic alcohol + octanoate + H(+)
Gene Ontology function: GO:0106435 carboxylesterase activity
Specific form of: a fatty acid ester + H2O = an aliphatic alcohol + a fatty acid + H(+) (RHEA:59388)
